Organism: Methanococcoides burtonii (strain DSM 6242 / NBRC 107633 / OCM 468 / ACE-M)

Member: Probable cobyric acid synthase, gene cobQ (Mbur_2361), UniProt Q12TL2
  Function: Catalyzes amidations at positions B, D, E, and G on adenosylcobyrinic A,C-diamide. NH(2) groups are provided by glutamine, and one molecule of ATP is hydrogenolyzed for each amidation.
  Evidence for the pathway: by sequence model

Sub-pathway: cob(II)yrinate a,c-diamide from sirohydrochlorin (anaerobic route)
Step 1 of 10: Sirohydrochlorin cobaltochelatase, gene cbiX (Mbur_1035), UniProt Q12X56, EC 4.99.1.3, 4.99.1.11
  Co-sirohydrochlorin + 2 H(+) = sirohydrochlorin + Co(2+) [RHEA:15893]
  Ni-sirohydrochlorin + 2 H(+) = sirohydrochlorin + Ni(2+) [RHEA:52796]
  Function: Catalyzes the insertion of Co(2+) into sirohydrochlorin as part of the anaerobic pathway to cobalamin biosynthesis. Involved in the biosynthesis of the unique nickel-containing tetrapyrrole coenzyme F430, the prosthetic group of methyl-coenzyme M reductase (MCR), which plays a key role in methanogenesis and anaerobic methane oxidation. Catalyzes the insertion of Ni(2+) into sirohydrochlorin to yield Ni-sirohydrochlorin.
  Evidence for the pathway: by sequence model
Step 6 of 10: Cobalt-precorrin-5B C(1)-methyltransferase, gene cbiD (Mbur_1702), UniProt Q12VD1, EC 2.1.1.195
  Co-precorrin-5B + S-adenosyl-L-methionine = Co-precorrin-6A + S-adenosyl-L-homocysteine [RHEA:26285]
  Function: Catalyzes the methylation of C-1 in cobalt-precorrin-5B to form cobalt-precorrin-6A.
  Evidence for the pathway: by sequence model

Sub-pathway: adenosylcobalamin from cob(II)yrinate a,c-diamide
Step 7 of 7: Adenosylcobinamide-GDP ribazoletransferase, gene cobS (Mbur_2092), UniProt Q12UB0, EC 2.7.8.26
  alpha-ribazole + adenosylcob(III)inamide-GDP = adenosylcob(III)alamin + GMP + H(+) [RHEA:16049]
  alpha-ribazole 5'-phosphate + adenosylcob(III)inamide-GDP = adenosylcob(III)alamin 5'-phosphate + GMP + H(+) [RHEA:23560]
  Cofactors: Mg(2+)
  Location: Cell membrane; Multi-pass membrane protein
  Evidence for the pathway: by sequence model

Pathway: adenosylcobalamin biosynthesis (cofactor biosynthesis) in Methanococcoides burtonii (strain DSM 6242 / NBRC 107633 / OCM 468 / ACE-M).
